rab3ip (ZFIN:ZDB-GENE-050522-323)
GO-CAM causal activity model. Organism: Danio rerio.

Annotated activities:
- rab3ip acts causally upstream of or within melanosome transport [mutant phenotype: PMID 21273506]
- rab3ip acts causally upstream of or within Kupffer's vesicle development [mutant phenotype: PMID 21273506]